Possible involvement of PLDζ1/2 in the PC hydrolysis and DGDG accumulation during phosphorus starvation
Quantitative Profiling of Arabidopsis Polar Glycerolipids in Response to Phosphorus Starvation. Roles of Phospholipases Dζ1 and Dζ2 in Phosphatidylcholine Hydrolysis and Digalactosyldiacylglycerol Accumulation in Phosphorus-Starved Plants. Maoyin Li, et al. Plant Physiol. 2006 Oct;142(2):750-761. PMC1586058, F7

Possible involvement of PLDζ1/2 in the PC hydrolysis and DGDG accumulation during phosphorus starvation. In this scheme, DAG is shown to be generated by three pathways, the PLD pathway, the PLC pathway, and the de novo pathway. In the PLD pathway, PC is hydrolyzed by PLDζs to PA, and then PA is further hydrolyzed by purple acid phosphatase (PAP) to DAG and inorganic phosphorus under severe phosphorus-limited conditions. Under moderate phosphorus deficiency conditions, PLDζ1 and PLDζ2 might function to modulate root growth for better nutritional absorption by increasing PA to stimulate root growth. In the PLC pathway, PC is hypothesized to be hydrolyzed to DAG. DAG can be used as a substrate by MGD2/3 to produce MGDG, from which DGDG is synthesized by DGD1/2.
